Plcd1 (1-phosphatidylinositol 4,5-bisphosphate phosphodiesterase delta-1, P10688), Rattus norvegicus
============================================================

Lipid metabolism enzyme curated in SwissLipids (SLP:000001066). Curated reactions: 1.

- H2O + 1,2-diacyl-sn-glycero-3-phospho-1D-myo-inositol-4,5-bisphosphate => 1D-myo-inositol 1,4,5-trisphosphate + 1,2-diacyl-sn-glycerol + H+ [RHEA:33180]